An enzyme

This enzyme is Transferred to 7.2.2.2.
EC 3.6.3.46
Class: Hydrolases > Acting on acid anhydrides > Acting on acid anhydrides to catalyse transmembrane movement of substances

Comment
* Transferred entry: cadmium-transporting ATPase. Now EC 7.2.2.2, ABC-type Cd2+ transporter

History
* EC 3.6.3.46 created 2000, transferred 2018 to EC 7.2.2.2, deleted 2018
